N-acetylmuramate degradation in Escherichia coli (strain B / BL21-DE3)

Class: Amino-sugar metabolism

Regulator: HTH-type transcriptional regulator MurR, gene murR (ECBD_1254), UniProt C5W7D8
  Function: Represses the expression of the murPQ operon involved in the uptake and degradation of N-acetylmuramic acid (MurNAc). Binds to two adjacent inverted repeats within the operator region. MurNAc 6-phosphate, the substrate of MurQ, is the specific inducer that weakens binding of MurR to the operator.
